Hps4 (MGI:MGI:2177742)
GO-CAM causal activity model. Organism: Mus musculus.

Annotated activities:
- Hps4 acts causally upstream of or within melanocyte differentiation [PMID 11836498]
- Hps4 acts causally upstream of or within blood coagulation [PMID 6696991]
- Hps4 acts causally upstream of or within organelle organization [PMID 11836498]
Other statements:
- Hps4 (located in cytoplasmic vesicle) [PMID 11836498]